Chorismate biosynthesis in Bacillus cereus (strain ATCC 14579 / DSM 31 / CCUG 7414 / JCM 2152 / NBRC 15305 / NCIMB 9373 / NCTC 2599 / NRRL B-3711)

Class: Metabolic intermediate biosynthesis

Sub-pathway: chorismate from D-erythrose 4-phosphate and phosphoenolpyruvate
Step 2 of 7: 3-dehydroquinate synthase, gene aroB (BC_1517), UniProt Q81FQ2, EC 4.2.3.4
  7-phospho-2-dehydro-3-deoxy-D-arabino-heptonate = 3-dehydroquinate + phosphate [RHEA:21968]
  Cofactors: NAD(+), Co(2+), Zn(2+)
  Location: Cytoplasm
  Function: Catalyzes the conversion of 3-deoxy-D-arabino-heptulosonate 7-phosphate (DAHP) to dehydroquinate (DHQ).
  Evidence for the pathway: by sequence model
Step 3 of 7: 3-dehydroquinate dehydratase, gene aroQ (BC_4199), UniProt Q818P8, EC 4.2.1.10
  3-dehydroquinate = 3-dehydroshikimate + H2O [RHEA:21096]
  Evidence for the pathway: by sequence model
Step 4 of 7: Shikimate dehydrogenase (NADP(+)), gene aroE (BC_4331), UniProt Q818D0, EC 1.1.1.25
  shikimate + NADP(+) = 3-dehydroshikimate + NADPH + H(+) [RHEA:17737]
  Function: Involved in the biosynthesis of the chorismate, which leads to the biosynthesis of aromatic amino acids. Catalyzes the reversible NADPH linked reduction of 3-dehydroshikimate (DHSA) to yield shikimate (SA).
  Evidence for the pathway: by sequence model
Step 6 of 7: 3-phosphoshikimate 1-carboxyvinyltransferase, gene aroA (BC_2938), UniProt Q81C45, EC 2.5.1.19
  3-phosphoshikimate + phosphoenolpyruvate => 5-O-(1-carboxyvinyl)-3-phosphoshikimate + phosphate [RHEA:21256]
  Location: Cytoplasm
  Function: Catalyzes the transfer of the enolpyruvyl moiety of phosphoenolpyruvate (PEP) to the 5-hydroxyl of shikimate-3-phosphate (S3P) to produce enolpyruvyl shikimate-3-phosphate and inorganic phosphate.
  Evidence for the pathway: by sequence model
Step 7 of 7: Chorismate synthase 1, gene aroC1 (BC_1516), UniProt Q81FQ3, EC 4.2.3.5
  5-O-(1-carboxyvinyl)-3-phosphoshikimate = chorismate + phosphate [RHEA:21020]
  Cofactors: FMNH2
  Evidence for the pathway: by sequence model
Step 7 of 7: Chorismate synthase 2, gene aroC2 (BC_2941), UniProt Q81C42, EC 4.2.3.5
  5-O-(1-carboxyvinyl)-3-phosphoshikimate = chorismate + phosphate [RHEA:21020]
  Cofactors: FMNH2
  Evidence for the pathway: by sequence model
